# hsa-miR-3912-3p

Organism: Homo sapiens
Source: DIANA-TarBase

Experimentally supported targets (3):
- ACTB (actin beta)
- STC2 (stanniocalcin 2)
- TFAM (transcription factor A, mitochondrial)
